SWI1 (SGD:S000005937)
GO-CAM causal activity model. Organism: Saccharomyces cerevisiae S288C.

Annotated activities:
- SWI1 has RNA polymerase II-specific DNA-binding transcription factor binding [mutant phenotype: PMID 14580348]
- SWI1 has RNA polymerase II-specific DNA-binding transcription factor binding; input GCN4 [physical interaction: PMID 11865042]
- SWI1 has RNA polymerase II-specific DNA-binding transcription factor binding; input HAP4 [physical interaction: PMID 11865042]
- SWI1 acts in chromatin remodeling [direct assay: PMID 8016655]
- SWI1 acts in positive regulation of transcription by RNA polymerase II (part of cellular response to amino acid starvation) [mutant phenotype: PMID 10549298]
- SWI1 acts in positive regulation of mating type switching [mutant phenotype: PMID 6436497]
- SWI1 acts in DNA-templated DNA replication [mutant phenotype: PMID 10198436]
- SWI1 acts in positive regulation of transcription by RNA polymerase II [mutant phenotype: PMID 8016655]
- SWI1 has zinc ion binding [automatically integrated combinatorial: PMID 30358795]
Other statements:
- SWI1 (located in nucleus) [direct assay: PMID 3143101]
- SWI1 (part of SWI/SNF complex) [mutant phenotype: PMID 8159677]